Curated chemical-gene interactions, Comparative Toxicogenomics Database
Organism: Homo sapiens

The compound results in increased cleavage of protein:
- CASP3, CASP7, CASP8, CASP9, PARP1 (PMID 32590072)

The compound affects the localization of protein:
- AIFM1 (PMID 32590072)
- RELA (PMID 21963806)

The compound results in increased expression of protein:
- BAX, TP53 (PMID 21963806)

The compound results in increased activity of protein:
- CASP3, CASP9 (PMID 21963806)

The compound results in decreased expression of protein:
- BCL2 (PMID 21963806)

The compound results in increased phosphorylation of protein:
- MAPK8 (PMID 21963806)

Interactions in context:
- the compound results in increased degradation of and results in increased phosphorylation of NFKBIA protein (PMID 21963806)
- the compound results in increased expression of and results in increased phosphorylation of TP53 protein (PMID 32590072)

Effects on cell and tissue processes:
- the compound results in increased apoptotic process, in HCT116 Cells (PMID 32590072)
- the compound results in increased apoptotic process, in Colon, Cell Line, Tumor (PMID 32590072)
- the compound results in decreased cellular metabolic process, in HCT116 Cells (PMID 32590072)
- the compound results in decreased cellular metabolic process, in Colon, Cell Line, Tumor (PMID 32590072)
- the compound results in increased mitochondrial depolarization, in HCT116 Cells, Mitochondria (PMID 32590072)
- the compound results in increased mitochondrial depolarization, in Colon, Cell Line, Tumor, Mitochondria (PMID 32590072)
- the compound affects reactive oxygen species metabolic process, in HCT116 Cells (PMID 32590072)
- the compound affects reactive oxygen species metabolic process, in Colon, Cell Line, Tumor (PMID 32590072)
- [the compound affects reactive oxygen species metabolic process] which results in increased abundance of Reactive Oxygen Species, in HCT116 Cells (PMID 32590072)
- [the compound affects reactive oxygen species metabolic process] which results in increased abundance of Reactive Oxygen Species, in Colon, Cell Line, Tumor (PMID 32590072)

Compound: sappanchalcone (MeSH C044363)
